MNXR158711: Enoyl Coenzyme A Hydratase

Reaction: (2E,6Z,9Z,12Z)-octadecatetraenoyl-CoA (MNXM744418) + H2O (WATER) = 3(S)-Hydroxy-6Z,9Z,12Z-Octadecatrienoyl Coenzyme A (MNXM744483)
Mass and charge balanced.

The same reaction in each source database:
- BiGG HMR_3453 (Enoyl Coenzyme A Hydratase): 3(S)-Hydroxy-6Z,9Z,12Z-Octadecatrienoyl Coenzyme A = H2O H2O + 2E,6Z,9Z,12Z-Octadecatetraenoyl Coenzyme A
- BiGG RE2990X (Enoyl Coenzyme A Hydratase): 3(S)-Hydroxy-6Z,9Z,12Z-Octadecatrienoyl Coenzyme A = H2O H2O + 2E,6Z,9Z,12Z-Octadecatetraenoyl Coenzyme A
